arsg, arylsulfatase G (Danio rerio)

Lipid-related gene in the LIPID MAPS Proteome Database (LMP012110). Gene ID 564790. UniProt A4QP89.

Synonyms: si:dkey-220f10.7
GO function: sulfuric ester hydrolase activity (IEA)
Domains: Alkaline phosphatase-like, alpha/beta/alpha; Alkaline-phosphatase-like, core domain; Sulfatase; Sulfatase, conserved site